Enzyme: TESK2 (testis associated actin remodelling kinase 2)
Species: Homo sapiens
Database: iPTMnet

Substrates (phosphorylation sites) (3):
- CFL1 (cofilin 1): S3 (HPRD); S3 (SIGNOR); PMID 11340065, 11418599, 11925442, 18491316, 18578522, 18669648, 18702456, 19413330, 19651622, 20058876, 20068231, 9655398
- CFL2 (cofilin 2): S3 (SIGNOR); PMID 11418599
- DSTN (destrin, actin depolymerizing factor): S3 (HPRD); S3 (SIGNOR); PMID 11418599, 19413330, 19651622, 20068231
